RHEA:34415: 2,5-diketocamphane 1,2-monooxygenase

Enzyme classification: EC 1.14.14.108, 2,5-diketocamphane 1,2-monooxygenase
Equation: (1R,4R)-bornane-2,5-dione + FMNH2 + O2 = (1R,4R)-5-oxo-1,2-campholide + FMN + H2O + H(+)
Left side:
- (1R,4R)-bornane-2,5-dione [(1R)-bornane-2,5-dione]: CHEBI:15392; formula C10H14O2, charge 0; SMILES CC1(C)[C@H]2CC(=O)[C@]1(C)CC2=O
- FMNH2 [FMNH2(2−)]: CHEBI:57618; formula C17H21N4O9P, charge -2; SMILES Cc1cc2c(cc1C)N(C[C@H](O)[C@H](O)[C@H](O)COP(=O)([O-])[O-])c1[nH]c(=O)[nH]c(=O)c1N2
- O2 [dioxygen]: CHEBI:15379; formula O2, charge 0; SMILES O=O
Right side:
- (1R,4R)-5-oxo-1,2-campholide [(−)-5-oxo-1,2-campholide]: CHEBI:18130; formula C10H14O3, charge 0; SMILES CC1(C)[C@H]2CC(=O)O[C@]1(C)CC2=O
- FMN [FMN(3−)]: CHEBI:58210; formula C17H18N4O9P, charge -3; SMILES Cc1cc2nc3c(=O)[n-]c(=O)nc-3n(C[C@H](O)[C@H](O)[C@H](O)COP(=O)([O-])[O-])c2cc1C
- H2O [water]: CHEBI:15377; formula H2O, charge 0; SMILES O
- H(+) [hydron]: CHEBI:15378; formula H, charge 1; SMILES [H+]
Reaction SMILES (left to right): CC1(C)[C@H]2CC(=O)[C@]1(C)CC2=O.CC1=C(C)C=C2C(=C1)NC1=C(NC(=O)NC1=O)N2C[C@H](O)[C@H](O)[C@H](O)COP(=O)([O-])[O-].O=O>>CC1(C)[C@H]2CC(=O)O[C@]1(C)CC2=O.CC1=C(C)C=C2C(=C1)/N=C1/C(=O)[N-]C(=O)N=C1N2C[C@H](O)[C@H](O)[C@H](O)COP(=O)([O-])[O-].[H]O[H].[H+]
Status: approved, chemically balanced.
Gene Ontology function: GO:0018684 2,5-diketocamphane 1,2-monooxygenase activity
Cross-references: MetaCyc R543-RXN; KEGG R04102

Enzymes curated in Swiss-Prot (2 proteins, 1 organisms):
- Pseudomonas putida (Arthrobacter siderocapsulatus): camE25-2, 2,5-diketocamphane 1,2-monooxygenase 2 (M5AWY0; by similarity); camP, 2,5-diketocamphane 1,2-monooxygenase 1 (Q6STM1; experimental; PMID:3944058)

Literature: PMID:8674690, PMID:1510672, PMID:3944058, PMID:8515237, PMID:21906366, PMID:4310834
